# acyl-CoA-binding domain-containing protein 6
KEGG ortholog K27751
Symbol: ACBD6

Diseases:
  Neurodevelopmental disorder with movement abnormalities or hypotonia (H02397)

Functional classification:
  KEGG Orthology (KO) > Not Included in Pathway or Brite > Unclassified: signaling and cellular processes > Signaling proteins

Genes in model organisms:
  Homo sapiens (human): ACBD6
  Mus musculus (house mouse): Acbd6
  Drosophila melanogaster (fruit fly): anox
  Caenorhabditis elegans (nematode): acbp-5
  Rattus norvegicus (rat): Acbd6
  Danio rerio (zebrafish): acbd6

Cross-references:
  COG: COG0666 COG4281
  GO: 0000062

References:
  Soupene E et al. Characterization of an acyl-coenzyme A binding protein predominantly expressed in human primitive progenitor cells. J Lipid Res 49:1103-12 (2008) doi:10.1194/jlr.M800007-JLR200
